L-methionine biosynthesis via salvage pathway in Vibrio atlanticus (strain LGP32) (Vibrio splendidus (strain Mel32))

Class: Amino-acid biosynthesis

Sub-pathway: S-methyl-5-thio-alpha-D-ribose 1-phosphate from S-methyl-5'-thioadenosine (hydrolase route)
Step 1 of 2: 5'-methylthioadenosine/S-adenosylhomocysteine nucleosidase, gene mtnN (VS_0468), UniProt B7VJ21, EC 3.2.2.9
  S-adenosyl-L-homocysteine + H2O = S-(5-deoxy-D-ribos-5-yl)-L-homocysteine + adenine [RHEA:17805]
  S-methyl-5'-thioadenosine + H2O = 5-(methylsulfanyl)-D-ribose + adenine [RHEA:13617]
  5'-deoxyadenosine + H2O => 5-deoxy-D-ribose + adenine [RHEA:29859]
  Function: Catalyzes the irreversible cleavage of the glycosidic bond in both 5'-methylthioadenosine (MTA) and S-adenosylhomocysteine (SAH/AdoHcy) to adenine and the corresponding thioribose, 5'-methylthioribose and S-ribosylhomocysteine, respectively. Also cleaves 5'-deoxyadenosine, a toxic by-product of radical S-adenosylmethionine (SAM) enzymes, into 5-deoxyribose and adenine.
  Evidence for the pathway: by sequence model
